Data on one enzyme class from the literature (BRENDA) (part 15 of 15)
Reaction: beta-D-glucopyranosyl-(1-3)-beta-D-glucopyranosyl-(1-3)-beta-D-glucopyranosyl-(1-4)-beta-D-glucopyranosyl-(1-3)-beta-D-glucopyranose + 4 H2O = 5 beta-D-glucopyranose

Temperature Stability [°C]:
- 25 35 decrease in stability from 25°C to 35°C; Triticum aestivum [Walti 2002]

kcat/KM Value [1/(mM*s)]:
- kcat/Km: 1355.9 ml/s*mg, pH 6.5, 50°C; Paenibacillus polymyxa [Yuan 2020]
- kcat/Km: 273.3 ml/s*mg, pH 6.5, 50°C; Paenibacillus polymyxa [Yuan 2020]
- kcat/Km: 2862.0 ml/s*mg, pH 6.5, 50°C; Paenibacillus polymyxa [Yuan 2020]

Enzyme: EC 3.2.1.73: licheninase.
Names used:
- cf. EC 3.2.1.4; uncultured bacterium [Schroeder 2018]
- (1,3)(1,4)-beta-D-glucan-4-glucanohydrolase; Bacillus subtilis [Yoo 2007]
- 1,3-1,4-beta-D-glucan 4-glucanohydrolase; Fibrobacter succinogenes, Bacillus subtilis, Bacillus tequilensis [Liu 2007, Fu 2008, Niu 2016b]
- 1,3-1,4-beta-D-glucan-4-glucano hydrolase; Bacillus subtilis [Apiraksakorn 2008]
- 1,3-1,4-beta-D-glucanase; Bacillus subtilis, Fibrobacter succinogenes, Acetivibrio thermocellus [Fu 2008, Tsai 2008a, Lin 2009, Niu 2010, Huang 2012, Liu 2012]
- 1,3-1,4-beta-glucanase; Rhizopus microsporus, Streptococcus equinus, Enterococcus faecium, Clostridium perfringens, Bacteroides ovatus, Bacteroides uniformis, Bacillus licheniformis, Synechocystis sp. PCC 6803, Bacillus tequilensis, Paecilomyces sp. 'thermophila', Paecilomyces sp. (in: Eurotiomycetes), Bacillus amyloliquefaciens [Celestino 2006, Beckmann 2006, Gargallo 2006, Fukamizo 2008, Wang 2014, Cheng 2014a, Niu 2014, Niu 2016b]
- Af-EGL7; Aspergillus fumigatus [Bernardi 2018]
- Afu6g01800; Aspergillus fumigatus [Bernardi 2018]
- Beg1; Bacillus subtilis [Goldenkova-Pavlova 2018]
- beta-(1,3-1,4)-glucanase; Aspergillus niger [Chen 2006]
- beta-1,3-1,4 glucanase; Bacillus subtilis [Masilamani 2013]
- beta-1,3-1,4-D-glucanase; Penicillium sp. 'occitanis' [Chaari 2014]
- beta-1,3-1,4-glucanase; Bacillus licheniformis, Secale cereale, Bacillus subtilis, Paecilomyces sp. (in: Eurotiomycetes), Laetiporus sulphureus, Acetivibrio thermocellus, Bacillus altitudinis, Neocallimastix patriciarum, Bacillus sp. (in: Bacteria), Paenibacillus sp., Rhizomucor miehei, Paecilomyces sp. 'thermophila', Malbranchea cinnamomea, Paenibacillus polymyxa, Paenibacillus sp. X4, Ruminococcus albus, Bacillus amyloliquefaciens, Brevibacillus brevis, Niallia circulans, Bacillus velezensis, Bacillus sp. A3, Bacillus sp. N137, Bacillus sp. SJ-10, Bacillus pumilus, Bacillus tequilensis, Fibrobacter succinogenes, Paenibacillus barcinonensis, Paenibacillus barengoltzii, Paenibacillus macerans, Rhodothermus marinus, Thermoascus aurantiacus, Aspergillus niger, Aspergillus terreus, Trichoderma reesei, Rasamsonia emersonii, Laetiporus sulphureus var. miniatus, Orpinomyces sp. PC-2, Penicillium sp. 'occitanis', Rhizopus microsporus var. microsporus, Aspergillus fumigatus [Teng 2006, Teng 2007, Yaish 2006, Apiraksakorn 2008, Yang 2008, Hong 2009, Zhang 2014, Mao 2013, Luo 2014, Hung 2012, Kim 2013, Cheng 2014b, Tang 2012, Jia 2012, Yang 2014, Furtado 2013, Li 2015, Baek 2017, Goldenkova-Pavlova 2018, Yan 2018, Chaari 2019, Bernardi 2018]
- beta-1,3;1,4-glucanase; Aspergillus niger [Elgharbi 2013]
- beta-1-3, 1-4 glucan 4-glucanohydrolase; Thermomonospora sp. [Anish 2007]
- beta-glucanase; Fibrobacter succinogenes, Rhizopus microsporus, Hordeum vulgare, Trichoderma koningii, Paecilomyces sp. (in: Eurotiomycetes), Zobellia galactanivorans, Acetivibrio thermocellus [Liu 2007, Celestino 2006, Gianinetti 2007, Wang 2007, Lin 2009, Yang 2008, Tsai 2008b, Labourel 2014, Goldenkova-Pavlova 2018]
- BG1; Bacillus licheniformis [Goldenkova-Pavlova 2018]
- Bg1314; Bacillus sp. (in: Bacteria), Bacillus sp. SJ-10 [Lee 2017a, Cho 2018]
- Bga1; Bacillus sp. N137 [Goldenkova-Pavlova 2018]
- bgc; Niallia circulans [Goldenkova-Pavlova 2018]
- bgi; Bacillus sp. A3, Paenibacillus macerans [Goldenkova-Pavlova 2018]
- Bgl; Bacillus amyloliquefaciens, Bacillus licheniformis [Goldenkova-Pavlova 2018]
- bgl5-1; Bacillus tequilensis [Goldenkova-Pavlova 2018]
- BglA; Bacillus amyloliquefaciens, Rhodothermus marinus [Niu 2014, Goldenkova-Pavlova 2018]
- BglA13; Neocallimastix patriciarum [Hung 2012]
- BglA16; Neocallimastix patriciarum [Hung 2012]
- BglA51; Neocallimastix patriciarum [Hung 2012]
- BglBB; Brevibacillus brevis [Goldenkova-Pavlova 2018]
- bglBC1; Niallia circulans [Goldenkova-Pavlova 2018]
- BGlc8H; Paenibacillus sp. X4 [Baek 2017]
- BglM2; Neocallimastix patriciarum [Hung 2012]
- BglS; Bacillus subtilis, Ruminococcus albus, Paenibacillus macerans [Furtado 2013, Goldenkova-Pavlova 2018]
- BglT; Bacillus tequilensis [Niu 2016b, Goldenkova-Pavlova 2018]
- BglTO; Bacillus tequilensis [Niu 2017, Niu 2018]
- Bglu16A; Paenibacillus barengoltzii [Zhang 2017]
- bifunctional xylanase/endoglucanase (RuCelA, a bifunctional xylanase/endoglucanase, EC 3.2.1.8 and EC 3.2.1.73); uncultured microorganism [Chang 2011]
- Blc8H; Paenibacillus sp. [Na 2015]
- BP_Cel9A; uncultured bacterium [Schroeder 2018]
- Cel5F; Saccharophagus degradans [Lafond 2016]
- CP7 beta-1,3-1,4-glucanase; Paenibacillus polymyxa [Goldenkova-Pavlova 2018]
- CtGlu16A; Acetivibrio thermocellus [Zhang 2014]
- Cthe_0211; Acetivibrio thermocellus [Goldenkova-Pavlova 2018]
- CtLic16A; Acetivibrio thermocellus [Goldenkova-Pavlova 2018]
- CtLic26A; Acetivibrio thermocellus [Taylor 2005]
- E-LICHN; Bacillus subtilis [Goldenkova-Pavlova 2018]
- EG1; Bacillus licheniformis [Chaari 2012]
- EGL; Penicillium sp. 'occitanis' [Chaari 2014]
- EII; Hordeum vulgare [Han 2017]
- endo-(1,3)(1,4)-beta-glucanase; Bacillus subtilis [Kiemle 2014]
- endo-(1,3;1,4)-beta-glucanase; Oryza sativa Japonica Group, Oryza sativa [Akiyama 2009]
- endo-beta-1,3-1,4-glucanase; Paecilomyces sp. (in: Eurotiomycetes), Rhizomucor miehei, uncultured microorganism, Paenibacillus barengoltzii [Yang 2008, Tang 2012, Kim 2014, Zhang 2017]
- endo-beta-1,3;1,4-glucan-D-glycosyl hydrolase; Acetivibrio thermocellus [Tyurin 2015]
- endo-beta-glucanase; uncultured Paecilomyces, uncultured bacterium [Ali 2019, Schroeder 2018]
- endoglucanase; uncultured microorganism [Chang 2011]
- endotype beta-1,3-1,4-glucanase; uncultured Paecilomyces [Ali 2019]
- Fisuc_2961; Fibrobacter succinogenes [Goldenkova-Pavlova 2018]
- Fsbeta-glucanase; Fibrobacter succinogenes [Wen 2005]
- FSU_0226; Fibrobacter succinogenes [Goldenkova-Pavlova 2018]
- Gcs2; Bacillus velezensis [Niu 2016a, Goldenkova-Pavlova 2018]
- GH5 beta-1,3-1,4-glucanase; Paenibacillus polymyxa [Yuan 2020]
- GH7 endo-1,4-beta-glucanase; Aspergillus fumigatus [Bernardi 2018]
- GHF16 TFsbeta-glucanase; Fibrobacter succinogenes [Tsai 2008b]
- GHF17 barley 1,3-1,4-beta-D-glucanase; Fibrobacter succinogenes [Tsai 2008b]
- Glc16A; Acetivibrio thermocellus [Fernandes 2016]
- GLU-1; Secale cereale [Yaish 2006]
- GLU-3; Secale cereale [Yaish 2006]
- Gluc5_26A; Saccharophagus degradans [Lafond 2016]
- GluIII; Aspergillus niger [Chen 2006]
- GluUS570; Bacillus pumilus [Goldenkova-Pavlova 2018]
- glycoside hydrolase family 9 endoglucanase; uncultured bacterium [Schroeder 2018]
- H(A16-M); Bacillus sp. (in: Bacteria) [Gaiser 2006]
- lam1; Acetivibrio thermocellus [Goldenkova-Pavlova 2018]
- LamA; Zobellia galactanivorans [Labourel 2014]
- laminarinase; Zobellia galactanivorans [Labourel 2014]
- Lic16A; Paecilomyces sp. 'thermophila', Acetivibrio thermocellus, Paenibacillus barcinonensis [Hua 2010, Chen 2015, Goldenkova-Pavlova 2018]
- Lic8H; Paenibacillus sp., Paenibacillus sp. X4 [Na 2015, Baek 2017]
- LicA; Bacillus licheniformis [van Lieshout 2012, Goldenkova-Pavlova 2018]
- LicB; Acetivibrio thermocellus [Abdeev 2009, Luo 2014, Chen 2015, Goldenkova-Pavlova 2018]
- Lichenase; Bacillus subtilis, Thermotoga maritima, Acetivibrio thermocellus, Paecilomyces sp. (in: Eurotiomycetes), Bacillus altitudinis, Paecilomyces sp. 'thermophila', Paenibacillus sp., Aspergillus niger, Rhizomucor miehei, Malbranchea cinnamomea, uncultured microorganism, Bacillus licheniformis, Penicillium sp. 'occitanis', Fibrobacter succinogenes, Ruminococcus albus, Bacillus amyloliquefaciens, Brevibacillus brevis, Niallia circulans, Bacillus velezensis, Bacillus sp. A3, Bacillus sp. N137, Bacillus sp. SJ-10, Bacillus pumilus, Bacillus tequilensis, Paenibacillus barcinonensis, Paenibacillus barengoltzii, Paenibacillus macerans, Paenibacillus polymyxa, Rhodothermus marinus, Aspergillus terreus, Trichoderma reesei, Rasamsonia emersonii, Laetiporus sulphureus var. miniatus, Orpinomyces sp. PC-2, Rhizopus microsporus var. microsporus [Fu 2008, Abdul Sattar Khan 2007, Yoo 2007, Chichester 2007, Yang 2008, Niu 2010, Abdeev 2009, Zhang 2014, Mao 2013, Luo 2014, Cheng 2014a, Tyurin 2015, Cheng 2014b, Elgharbi 2013, Tang 2012, Yang 2014, Kim 2014, Chaari 2012, Chaari 2014, Liu 2012, Furtado 2013, Khan 2007, Goldenkova-Pavlova 2018, Chaari 2019]
- Lichenase (the multifunctional enzyme domain GH44 possesses cellulase, xylanase, and lichenase activities); Paenibacillus polymyxa [Cho 2006]
- lichenase-2; Hordeum vulgare [Han 2017]
- LicKM; Acetivibrio thermocellus [Chichester 2007]
- licM; Paenibacillus macerans [Goldenkova-Pavlova 2018]
- LicMB; Acetivibrio thermocellus [Niu 2010]
- LicS; Bacillus subtilis [Goldenkova-Pavlova 2018]
- McLic1; Malbranchea cinnamomea [Yang 2014]
- mHG; Bacillus subtilis [Fu 2008]
- NFEg16A; uncultured Paecilomyces [Ali 2019]
- PbBglu16A; Paenibacillus barengoltzii [Goldenkova-Pavlova 2018]
- PlicA; Paenibacillus sp. [Cheng 2014b]
- PpBglu5A; Paenibacillus polymyxa [Yuan 2020]
- PtLic16A; Paecilomyces sp. 'thermophila', Paecilomyces sp. (in: Eurotiomycetes) [Cheng 2014a, Jia 2012]
- Ra0505; Ruminococcus albus [Goldenkova-Pavlova 2018]
- RuCelA; uncultured microorganism [Chang 2011]
- TaGlu34; Thermoascus aurantiacus [Yan 2018]
- TC2; Rasamsonia emersonii [McCarthy 2005]
- TC5; Rasamsonia emersonii [McCarthy 2005]
- TF-glu; Fibrobacter succinogenes [Goldenkova-Pavlova 2018]
- TF-glucanase; Fibrobacter succinogenes [Chen 2010]
- theme C glycoside hydrolase family 9 endo-beta-glucanase; uncultured bacterium [Schroeder 2018]
- TM1752; Thermotoga maritima [Khan 2007]
- US8_01508; Bacillus altitudinis [Goldenkova-Pavlova 2018]
- XynIII (bifunctional xylanase showing also beta-(1,3-1,4)-glucanase activity); Aspergillus niger [Chen 2006]
- XynZ; Acetivibrio thermocellus [Jia 2016]
- ZgLamA; Zobellia galactanivorans [Labourel 2014]

References:
[Walti 2002] Walti, M.; Roulin, S.; Feller, U. Effects of pH, light and temperature on (1-3,1-4)-beta-glucanase stability in wheat leaves (2002), Plant Physiol. Biochem., 40, 363-371.
[Gaiser 2006] Gaiser, O.J.; Piotukh, K.; Ponnuswamy, M.N.; Planas, A.; Borriss, R.; Heinemann, U. Structural basis for the substrate specificity of a Bacillus 1,3-1,4-beta-glucanase (2006), J. Mol. Biol., 357, 1211-1225.
[Wen 2005] Wen, T.N.; Chen, J.L.; Lee, S.H.; Yang, N.S.; Shyur, L.F. A truncated Fibrobacter succinogenes 1,3-1,4-beta-D-glucanase with improved enzymatic activity and thermotolerance (2005), Biochemistry, 44, 9197-9205.
[Taylor 2005] Taylor, E.J.; Goyal, A.; Guerreiro, C.I.; Prates, J.A.; Money, V.A.; Ferry, N.; Morland, C.; Planas, A.; Macdonald, J.A.; Stick, R.V.; Gilbert, H.J.; Fontes, C.M.; Davies, G.J. How family 26 glycoside hydrolases orchestrate catalysis on different polysaccharides: structure and activity of a Clostridium thermocellum lichenase, CtLic26A (2005), J. Biol. Chem., 280, 32761-32767.
[McCarthy 2005] McCarthy, T.C.; Lalor, E.; Hanniffy, O.; Savage, A.V.; Tuohy, M.G. Comparison of wild-type and UV-mutant beta-glucanase-producing strains of Talaromyces emersonii with potential in brewing applications (2005), J. Ind. Microbiol. Biotechnol., 32, 125-134.
[Teng 2006] Teng, D.; Wang, J.H.; Fan, Y.; Yang, Y.L.; Tian, Z.G.; Luo, J.; Yang, G.P.; Zhang, F. Cloning of beta-1,3-1,4-glucanase gene from Bacillus licheniformis EGW039 (CGMCC 0635) and its expression in Escherichia coli BL21 (DE3) (2006), Appl. Microbiol. Biotechnol., 72, 705-712.
[Cho 2006] Cho, K.M.; Hong, S.Y.; Lee, S.M.; Kim, Y.H.; Kahng, G.G.; Kim, H.; Yun, H.D. A cel44C-man26A gene of endophytic Paenibacillus polymyxa GS01 has multi-glycosyl hydrolases in two catalytic domains (2006), Appl. Microbiol. Biotechnol., 73, 618-630.
[Teng 2007] Teng, D.; Fan, Y.; Yang, Y.L.; Tian, Z.G.; Luo, J.; Wang, J.H. Codon optimization of Bacillus licheniformis beta-1,3-1,4-glucanase gene and its expression in Pichia pastoris (2007), Appl. Microbiol. Biotechnol., 74, 1074-1083.
[Liu 2007] Liu, J.R.; Yu, B.; Zhao, X.; Cheng, K.J. Coexpression of rumen microbial beta-glucanase and xylanase genes in Lactobacillus reuteri (2007), Appl. Microbiol. Biotechnol., 77, 117-124.
[Anish 2007] Anish, R.; Rao, M. Biochemical characterization of a novel beta-1-3, 1-4 glucan 4-glucanohydrolase from Thermomonospora sp. having a single active site for lichenan and xylan (2007), Biochimie, 89, 1489-1497.
[Celestino 2006] Celestino, K.R.; Cunha, R.B.; Felix, C.R. Characterization of a beta-glucanase produced by Rhizopus microsporus var. microsporus, and its potential for application in the brewing industry (2006), BMC Biochem., 7, 23.
[Fu 2008] Fu, L.L.; Xu, Z.R.; Shuai, J.B.; Hu, C.X.; Dai, W.; Li, W.F. High-level secretion of a chimeric thermostable lichenase from Bacillus subtilis by screening of site-mutated signal peptides with structural alterations (2008), Curr. Microbiol., 56, 287-292.
[Abdul Sattar Khan 2007] Abdul Sattar Khan, M.; Akbar, M.; Kitaoka, M.; Hayashi, K. A unique thermostable lichenase from Thermotoga maritima MSB8 with divergent substrate specificity (2007), Indian J. Biotechnol., 6, 315-320.
[Yoo 2007] Yoo, D.H.; Lee, B.H.; Chang, P.S.; Lee, H.G.; Yoo, S.H. Improved quantitative analysis of oligosaccharides from lichenase-hydrolyzed water-soluble barley beta-glucans by high-performance anion-exchange chromatography (2007), J. Agric. Food Chem., 55, 1656-1662.
[Gianinetti 2007] Gianinetti, A.; Ferrari, B.; Frigeri, P.; Stanca, A.M. In vivo modeling of beta-glucan degradation in contrasting barley (Hordeum vulgare L.) genotypes (2007), J. Agric. Food Chem., 55, 3158-3166.
[Beckmann 2006] Beckmann, L.; Simon, O.; Vahjen, W. Isolation and identification of mixed linked beta-glucan degrading bacteria in the intestine of broiler chickens and partial characterization of respective 1,3-1,4-beta-glucanase activities (2006), J. Basic Microbiol., 46, 175-185.
[Wang 2007] Wang, J.; Ruan, H.; Zhang, H.; Zhang, Q.; Zhang, H.; He, G.; Shen, S. Characterization of a thermostable and acidic-tolerable beta-glucanase from aerobic fungi Trichoderma koningii ZJU-T (2007), J. Food Sci., 72, C452-C456.
[Chen 2006] Chen, H.; Yan, X.; Liu, X.; Wang, M.; Huang, H.; Jia, X.; Wang, J. Purification and characterization of novel bifunctional xylanase, XynIII, isolated from Aspergillus niger A-25 (2006), J. Microbiol. Biotechnol., 16, 1132-1138.
[Gargallo 2006] Gargallo, R.; Cedano, J.; Mozo-Villarias, A.; Querol, E.; Oliva, B. Study of the influence of temperature on the dynamics of the catalytic cleft in 1,3-1,4-beta-glucanase by molecular dynamics simulations (2006), J. Mol. Model., 12, 835-845.
[Yaish 2006] Yaish, M.W.; Doxey, A.C.; McConkey, B.J.; Moffatt, B.A.; Griffith, M. Cold-active winter rye glucanases with ice-binding capacity (2006), Plant Physiol., 141, 1459-1472.
[Chichester 2007] Chichester, J.A.; Musiychuk, K.; de la Rosa, P.; Horsey, A.; Stevenson, N.; Ugulava, N.; Rabindran, S.; Palmer, G.A.; Mett, V.; Yusibov, V. Immunogenicity of a subunit vaccine against Bacillus anthracis (2007), Vaccine, 25, 3111-3114.
[Tsai 2008a] Tsai, L.C.; Huang, H.C.; Hsiao, C.H.; Chiang, Y.N.; Shyur, L.F.; Lin, Y.S.; Lee, S.H. Mutational and structural studies of the active-site residues in truncated Fibrobacter succinogenes1,3-1,4-beta-D-glucanase (2008), Acta Crystallogr. Sect. D, 64, 1259-1266.
[Apiraksakorn 2008] Apiraksakorn, J.; Nitisinprasert, S.; Levin, R.E. Grass degrading beta-1,3-1,4-D-glucanases from Bacillus subtilis GN156: purification and characterization of glucanase J1 and pJ2 possessing extremely acidic pI (2008), Appl. Biochem. Biotechnol., 149, 53-66.
[Fukamizo 2008] Fukamizo, T.; Hayashi, K.; Tamoi, M.; Fujimura, Y.; Kurotaki, H.; Kulminskaya, A.; Kitaoka, M. Enzymatic hydrolysis of 1,3-1,4-beta-glucosyl oligosaccharides by 1,3-1,4-beta-glucanase from Synechocystis PCC6803: a comparison with assays using polymer and chromophoric oligosaccharide substrates (2008), Arch. Biochem. Biophys., 478, 187-194.
[Lin 2009] Lin, Y.S.; Tsai, L.C.; Lee, S.H.; Yuan, H.S.; Shyur, L.F. Structural and catalytic roles of residues located in beta13 strand and the following beta - turn loop in Fibrobacter succinogenes 1,3-1,4-beta-D-glucanase (2009), Biochim. Biophys. Acta, 1790, 231-239.
[Yang 2008] Yang, S.; Qiaojuan, Y.; Jiang, Z.; Fan, G.; Wang, L. Biochemical characterization of a novel thermostable beta-1,3-1,4-glucanase (lichenase) from Paecilomyces thermophila (2008), J. Agric. Food Chem., 56, 5345-5351.
[Tsai 2008b] Tsai, L.C.; Chen, Y.N.; Shyur, L.F. Structural modeling of glucanase-substrate complexes suggests a conserved tyrosine is involved in carbohydrate recognition in plant 1,3-1,4-beta-D-glucanases (2008), J. Comput. Aided Mol. Des., 22, 915-923.
[Niu 2010] Niu, D.; Zhou, X.X.; Yuan, T.Y.; Lin, Z.W.; Ruan, H.; Li, W.F. Effect of the C-terminal domains and terminal residues of catalytic domain on enzymatic activity and thermostability of lichenase from Clostridium thermocellum (2010), Biotechnol. Lett., 32, 963-967.
[Abdeev 2009] Abdeev, R.M.; Abdeeva, I.A.; Bruskin, S.S.; Musiychuk, K.A.; Goldenkova-Pavlova, I.V.; Piruzian, E.S. Bacterial thermostable beta-glucanases as a tool for plant functional genomics (2009), Gene, 436, 81-89.
[Hong 2009] Hong, M.R.; Kim, Y.S.; Joo, A.R.; Lee, J.K.; Kim, Y.S.; Oh, D.K. Purification and characterization of a thermostable beta-1,3-1,4-glucanase from Laetiporus sulphureus var. miniatus (2009), J. Microbiol. Biotechnol., 19, 818-822.
[Akiyama 2009] Akiyama, T.; Jin, S.; Yoshida, M.; Hoshino, T.; Opassiri, R.; Ketudat Cairns, J.R. Expression of an endo-(1,3;1,4)-beta-glucanase in response to wounding, methyl jasmonate, abscisic acid and ethephon in rice seedlings (2009), J. Plant Physiol., 166, 1814-1825.
[Hua 2010] Hua, C.; Yan, Q.; Jiang, Z.; Li, Y.; Katrolia, P. High-level expression of a specific beta-1,3-1,4-glucanase from the thermophilic fungus Paecilomyces thermophila in Pichia pastoris (2010), Appl. Microbiol. Biotechnol., 88, 509-518.
[Huang 2012] Huang, J.W.; Cheng, Y.S.; Ko, T.P.; Lin, C.Y.; Lai, H.L.; Chen, C.C.; Ma, Y.; Zheng, Y.; Huang, C.H.; Zou, P.; Liu, J.R.; Guo, R.T. Rational design to improve thermostability and specific activity of the truncated Fibrobacter succinogenes 1,3-1,4-beta-D-glucanase (2012), Appl. Microbiol. Biotechnol., 94, 111-121.
[Chen 2010] Chen, J.; Tsai, L.; Huang, H.; Shyur, L. Structural and catalytic roles of amino acid residues located at substrate-binding pocket in Fibrobacter succinogenes 1,3-1,4-beta-D-glucanase (2010), Proteins Struct. Funct. Bioinform., 78, 2820-2830.
[Chang 2011] Chang, L.; Ding, M.; Bao, L.; Chen, Y.; Zhou, J.; Lu, H. Characterization of a bifunctional xylanase/endoglucanase from yak rumen microorganisms (2011), Appl. Microbiol. Biotechnol., 90, 1933-1942.
[Zhang 2014] Zhang, L.; Zhao, P.; Chen, C.C.; Huang, C.H.; Ko, T.P.; Zheng, Y.; Guo, R.T. Preliminary X-ray diffraction analysis of a thermophilic beta-1,3-1,4-glucanase from Clostridium thermocellum (2014), Acta Crystallogr. Sect. F, 70, 946-948.
[van Lieshout 2012] van Lieshout, J.F.; Perez Gutierrez, O.N.; Vroom, W.; Planas, A.; de Vos, W.M.; van der Oost, J.; Koutsopoulos, S. Thermal stabilization of an endoglucanase by cyclization (2012), Appl. Biochem. Biotechnol., 167, 2039-2053.
[Mao 2013] Mao, S.; Lu, Z.; Zhang, C.; Lu, F.; Bie, X. Purification, characterization, and heterologous expression of a thermostable beta-1,3-1,4-glucanase from Bacillus altitudinis YC-9 (2013), Appl. Biochem. Biotechnol., 169, 960-975.
[Luo 2014] Luo, Z.; Gao, Q.; Li, X.; Bao, J. Cloning of LicB from Clostridium thermocellum and its efficient secretive expression of thermostable beta-1,3-1,4-glucanase (2014), Appl. Biochem. Biotechnol., 173, 562-570.
[Wang 2014] Wang, J.; Niu, C.; Liu, X.; Chen, X.; Li, Q. Characterization of a new 1,3-1,4-beta-glucanase gene from Bacillus tequilensis CGX5-1 (2014), Appl. Biochem. Biotechnol., 173, 826-837.
[Hung 2012] Hung, Y.L.; Chen, H.J.; Liu, J.C.; Chen, Y.C. Catalytic efficiency diversification of duplicate beta-1,3-1,4-glucanases from Neocallimastix patriciarum J11 (2012), Appl. Environ. Microbiol., 78, 4294-4300.
[Cheng 2014a] Cheng, Y.S.; Huang, C.H.; Chen, C.C.; Huang, T.Y.; Ko, T.P.; Huang, J.W.; Wu, T.H.; Liu, J.R.; Guo, R.T. Structural and mutagenetic analyses of a 1,3-1,4-beta-glucanase from Paecilomyces thermophila (2014), Biochim. Biophys. Acta, 1844, 366-373.
[Tyurin 2015] Tyurin, A.; Sadovskaya, N.; Nikiforova, K.; Mustafaev, O.; Komakhin, R.; Fadeev, V.; Goldenkova-Pavlova, I. Clostridium thermocellum thermostable lichenase with circular permutations and modifications in the N-terminal region retains its activity and thermostability (2015), Biochim. Biophys. Acta, 1854, 10-19.
[Masilamani 2013] Masilamani, R.; Sharma, O.P.; Muthuvel, S.K.; Natarajan, S. Cloning, expression of beta-1,3-1,4 glucanase from Bacillus subtilis SU40 and the effect of calcium ion on the stability of recombinant enzyme: in vitro and in silico analysis (2013), Bioinformation, 9, 958-962.
[Kiemle 2014] Kiemle, S.; Zhang, X.; Esker, A.; Toriz, G.; Gatenholm, P.; Cosgrove, D. Role of (1,3)(1,4)-beta-glucan in cell walls: interaction with cellulose (2014), Biomacromolecules, 15, 1727-1736.
[Kim 2013] Kim, Y.R.; Kim, E.Y.; Lee, J.M.; Kim, J.K.; Kong, I.S. Characterisation of a novel Bacillus sp. SJ-10 beta-1,3-1,4-glucanase isolated from jeotgal, a traditional Korean fermented fish (2013), Bioprocess Biosyst. Eng., 36, 721-727.
[Niu 2014] Niu, C.; Zhu, L.; Wang, J.; Li, Q. Simultaneous enhanced catalytic activity and thermostability of a 1,3-1,4-beta-glucanase from Bacillus amyloliqueformis by chemical modification of lysine residues (2014), Biotechnol. Lett., 36, 2453-2460.
[Cheng 2014b] Cheng, R.; Xu, L.; Wang, S.; Wang, Y.; Zhang, J. Recombinant expression and characterization of an acid-, alkali- and salt-tolerant beta-1,3-1,4-glucanase from Paenibacillus sp. S09 (2014), Biotechnol. Lett., 36, 797-803.
[Na 2015] Na, H.B.; Jung, W.K.; Jeong, Y.S.; Kim, H.J.; Kim, S.K.; Kim, J.; Yun, H.D.; Lee, J.K.; Kim, H. Characterization of a GH family 8 beta-1,3-1,4-glucanase with distinctive broad substrate specificity from Paenibacillus sp. X4 (2015), Biotechnol. Lett., 37, 643-655.
[Elgharbi 2013] Elgharbi, F.; Hmida-Sayari, A.; Sahnoun, M.; Kammoun, R.; Jlaeil, L.; Hassairi, H.; Bejar, S. Purification and biochemical characterization of a novel thermostable lichenase from Aspergillus niger US368 (2013), Carbohydr. Polym., 98, 967-975.
[Tang 2012] Tang, Y.; Yang, S.; Yan, Q.; Zhou, P.; Cui, J.; Jiang, Z. Purification and characterization of a novel beta-1,3-1,4-glucanase (lichenase) from thermophilic Rhizomucor miehei with high specific activity and its gene sequence (2012), J. Agric. Food Chem., 60, 2354-2361.
[Labourel 2014] Labourel, A.; Jam, M.; Jeudy, A.; Hehemann, J.H.; Czjzek, M.; Michel, G. The beta-glucanase ZgLamA from Zobellia galactanivorans evolved a bent active site adapted for efficient degradation of algal laminarin (2014), J. Biol. Chem., 289, 2027-2042.
[Jia 2012] Jia, H.; Li, Y.; Liu, Y.; Yan, Q.; Yang, S.; Jiang, Z. Engineering a thermostable beta-1,3-1,4-glucanase from Paecilomyces thermophila to improve catalytic efficiency at acidic pH (2012), J. Biotechnol., 159, 50-55.
[Yang 2014] Yang, S.; Xiong, H.; Yan, Q.; Yang, H.; Jiang, Z. Purification and characterization of a novel alkaline beta-1,3-1,4-glucanase (lichenase) from thermophilic fungus Malbranchea cinnamomea (2014), J. Ind. Microbiol. Biotechnol., 41, 1487-1495.
[Kim 2014] Kim, S.Y.; Oh, D.B.; Kwon, O. Characterization of a lichenase isolated from soil metagenome (2014), J. Microbiol. Biotechnol., 24, 1699-1706.
[Chaari 2012] Chaari, F.; Bhiri, F.; Blibech, M.; Maktouf, S.; Ellouz-Chaabouni, S.; Ellouz-Ghorbel, R. Potential application of two thermostable lichenases from a newly isolated Bacillus licheniformis UEB CF: purification and characterization (2012), Process Biochem., 47, 509-516.
[Chaari 2014] Chaari, F.; Belghith-Fendri, L.; Blibech, M.; Driss, D.; Ellouzi, S.; Sameh, M.; Ellouz-Chaabouni, S. Biochemical characterization of a lichenase from Penicillium occitanis Pol6 and its potential application in the brewing industry (2014), Process Biochem., 49, 1040-1046.
[Liu 2012] Liu, W.; Lin, Y.; Jeng, W.; Chen, J.; Wang, A.; Shyur, L. Engineering of dual-functional hybrid glucanases (2012), Protein Eng. Des. Sel., 25, 771-780.
[Furtado 2013] Furtado, G.; Ribeiro, L.; Lourenzoni, M.; Ward, R. A designed bifunctional laccase/beta-1,3-1,4-glucanase enzyme shows synergistic sugar release from milled sugarcane bagasse (2013), Protein Eng. Des. Sel., 26, 15-23.
[Jia 2016] Jia, L.; Budinova, G.; Takasugi, Y.; Noda, S.; Tanaka, T.; Ichinose, H.; Goto, M.; Kamiya, N. Synergistic degradation of arabinoxylan by free and immobilized xylanases and arabinofuranosidase (2016), Biochem. Eng. J., 114, 268-275.
[Li 2015] Li, J.; Liu, W.; Luo, L.; Dong, D.; Liu, T.; Zhang, T.; Lu, C.; Liu, D.; Zhang, D.; Wu, H. Expression of Paenibacillus polymyxa β-1,3-1,4-glucanase in Streptomyces lydicus A01 improves its biocontrol effect against Botrytis cinerea (2015), Biol. Control., 90, 141-147.
[Chen 2015] Chen, C.C.; Huang, J.W.; Zhao, P.; Ko, T.P.; Huang, C.H.; Chan, H.C.; Huang, Z.; Liu, W.; Cheng, Y.S.; Liu, J.R.; Guo, R.T. Structural analyses and yeast production of the beta-1,3-1,4-glucanase catalytic module encoded by the licB gene of Clostridium thermocellum (2015), Enzyme Microb. Technol., 71, 1-7.
[Lee 2017a] Lee, J.M.; Moon, S.Y.; Kim, Y.R.; Kim, K.W.; Lee, B.J.; Kong, I.S. Improvement of thermostability and halostability of beta-1,3-1,4-glucanase by substituting hydrophobic residue for Lys(48) (2017), Int. J. Biol. Macromol., 94, 594-602.
[Lafond 2016] Lafond, M.; Sulzenbacher, G.; Freyd, T.; Henrissat, B.; Berrin, J.G.; Garron, M.L. The quaternary structure of a glycoside hydrolase dictates specificity toward beta-glucans (2016), J. Biol. Chem., 291, 7183-7194.
[Han 2017] Han, N.; Na, C.; Chai, Y.; Chen, J.; Zhang, Z.; Bai, B.; Bian, H.; Zhang, Y.; Zhu, M. Over-expression of (1,3;1,4)-beta-D-glucanase isoenzyme EII gene results in decreased (1,3;1,4)-beta-D-glucan content and increased starch level in barley grains (2017), J. Sci. Food Agric., 97, 122-127.
[Fernandes 2016] Fernandes, V.; Costa, M.; Ribeiro, T.; Serrano, L.; Cardoso, V.; Santos, H.; Lordelo, M.; Ferreira, L.; Fontes, C. 1,3-1,4-beta-Glucanases and not 1,4-beta-glucanases improve the nutritive value of barley-based diets for broilers (2016), Anim. Feed Sci. Technol., 211, 153-163 .
[Baek 2017] Baek, S.C.; Ho, T.H.; Lee, H.W.; Jung, W.K.; Gang, H.S.; Kang, L.W.; Kim, H. Improvement of enzyme activity of beta-1,3-1,4-glucanase from Paenibacillus sp. X4 by error-prone PCR and structural insights of mutated residues (2017), Appl. Microbiol. Biotechnol., 101, 4073-4083 .
[Niu 2017] Niu, C.; Zhu, L.; Hill, A.; Alex Speers, R.; Li, Q. Construction of a highly thermostable 1,3-1,4-beta-glucanase by combinational mutagenesis and its potential application in the brewing industry (2017), Biotechnol. Lett., 39, 113-122 .
[Cho 2018] Cho, H.J.; Jang, W.J.; Moon, S.Y.; Lee, J.M.; Kim, J.H.; Han, H.S.; Kim, K.W.; Lee, B.J.; Kong, I.S. Immobilization of beta-1,3-1,4-glucanase from Bacillus sp. on porous silica for production of beta-glucooligosaccharides (2018), Enzyme Microb. Technol., 110, 30-37 .
[Zhang 2017] Zhang, B.; Liu, Y.; Yang, H.; Yan, Q.; Yang, S.; Jiang, Z.Q.; Li, S. Biochemical properties and application of a novel beta-1,3-1,4-glucanase from Paenibacillus barengoltzii (2017), Food Chem., 234, 68-75 .
[Niu 2018] Niu, C.; Liu, C.; Li, Y.; Zheng, F.; Wang, J.; Li, Q. Production of a thermostable 1,3-1,4-beta-glucanase mutant in Bacillus subtilis WB600 at a high fermentation capacity and its potential application in the brewing industry (2018), Int. J. Biol. Macromol., 107, 28-34 .
[Niu 2016a] Niu, Q.; Zhang, G.; Zhang, L.; Ma, Y.; Shi, Q.; Fu, W. Purification and characterization of a thermophilic 1,3-1,4-beta-glucanase from Bacillus methylotrophicus S2 isolated from booklice (2016), J. Biosci. Bioeng., 121, 503-508 .
[Niu 2016b] Niu, C.; Zhu, L.; Xu, X.; Li, Q. Rational design of disulfide bonds increases thermostability of a mesophilic 1,3-1,4-beta-glucanase from Bacillus terquilensis (2016), PLoS ONE, 11, e0154036 .
[Khan 2007] Khan, M.; Akbar, M.; Kitaoka, M.; Hayashi, K. A unique thermostable lichenase from Thermotoga maritima MSB8 with divergent substrate specificity (2007), Indian J. Biotechnol., 6, 315-320 .
[Goldenkova-Pavlova 2018] Goldenkova-Pavlova, I.V.; Tyurin, A.A.; Mustafaev, O.N. The features that distinguish lichenases from other polysaccharide-hydrolyzing enzymes and the relevance of lichenases for biotechnological applications (2018), Appl. Microbiol. Biotechnol., 102, 3951-3965 .
[Yan 2018] Yan, Q.; Yang, H.; Jiang, Z.; Liu, E.; Yang, S. A novel thermostable beta-1,3-1,4-glucanase from Thermoascus aurantiacus and its application in oligosaccharide production from oat bran (2018), Carbohydr. Res., 469, 31-37 .
[Ali 2019] Ali, B.; Yi, Z.; Fang, Y.; Chen, L.; He, K.; Liu, D.; Luo, H.; Zhao, D.; Zheng, J.; He, H.; Jin, Y.; Zhao, H. Characterization of a fungal thermostable endoglucanase from Chinese Nong-flavor daqu by metatranscriptomic method (2019), Int. J. Biol. Macromol., 121, 183-190 .
[Chaari 2019] Chaari, F.; Chaabouni, S.E. Fungal beta-1,3-1,4-glucanases production, proprieties and biotechnological applications (2019), J. Sci. Food. Agric., 99, 2657-2664 .
[Bernardi 2018] Bernardi, A.V.; de Gouvea, P.F.; Gerolamo, L.E.; Yonamine, D.K.; de Lourdes de Lima Balico, L.; Uyemura, S.A.; Dinamarco, T.M. Functional characterization of GH7 endo-1,4-beta-glucanase from Aspergillus fumigatus and its potential industrial application (2018), Protein Expr. Purif., 150, 1-11 .
[Schroeder 2018] Schroeder, C.; Burkhardt, C.; Busch, P.; Schirrmacher, G.; Claren, J.; Antranikian, G. Characterization of a theme C glycoside hydrolase family 9 endo-beta-glucanase from a biogas reactor metagenome (2018), Protein J., 37, 454-460 .
[Yuan 2020] Yuan, Y.; Zhang, X.; Zhang, H.; Wang, W.; Zhao, X.; Gao, J.; Zhou, Y. Degradative GH5 beta-1,3-1,4-glucanase PpBglu5A for glucan in Paenibacillus polymyxa KF-1 (2020), Process Biochem., 98, 183-192.